A biochemical reaction

Equation
Phenylacetonitrile + H2O <=> 2-Phenylacetamide

Compounds
  H2O (C00001, H2O)
  2-Phenylacetamide (C02505, C8H9NO)
  Phenylacetonitrile (C16074, C8H7N)

Substrate-product pairs
  2-Phenylacetamide / Phenylacetonitrile (RC00483)

Pathways
  Styrene degradation (map00643)
  Microbial metabolism in diverse environments (map01120)

This reaction is 2-phenylacetamide hydro-lyase (nitrile-forming).
KEGG reaction R07854

Enzymes
  nitrile hydratase (EC 4.2.1.84)

Orthologs
  nitrile hydratase subunit alpha (nthA, K01721)
  nitrile hydratase subunit beta (nthB, K20807)
